Peptidyl-prolyl cis-trans isomerase-like 1 (gene PPIL1, UniProt Q9Y3C6, HMDBP12808); also called PPIase, Rotamase PPIL1

Organism: Homo sapiens
EC: 5.2.1.8
Specific function: Involved in pre-mRNA splicing as component of the spliceosome (PubMed:11991638, PubMed:28502770, PubMed:28076346). PPIases accelerate the folding of proteins. It catalyzes the cis-trans isomerization of proline imidic peptide bonds in oligopeptides (PubMed:16595688).
Domains: Pro_isomerase (PF00160)

Associated metabolites
Cyclosporin A

Pathways
Spliceosome (map03040)

Gene Ontology
Biological process: mRNA splicing, via spliceosome; protein peptidyl-prolyl isomerization; protein folding
Cellular component: catalytic step 2 spliceosome; U2-type catalytic step 2 spliceosome; nucleus; nucleoplasm
Molecular function: peptidyl-prolyl cis-trans isomerase activity; disordered domain specific binding; cyclosporin A binding

References
PMID 14574404, PMID 15489334, PMID 12975309, PMID 10810093, PMID 11991638, PMID 23186163, PMID 21269460, PMID 8978786, PMID 16595688, PMID 20368803, PMID 28502770, PMID 28076346